IL7 (interleukin 7)
Signalling relations curated in SPIKE. Organism: Homo sapiens.

- Interacts with: IL2RG (Y2H) [PMID 17145710]; IL7R (Y2H) [PMID 2317865, 17145710]